Organism: Homo sapiens

Regulation collected from pathway and interaction resources:
1. FOXP3 (Forkhead box protein P3) regulates transcription of [this gene product] [HTRIdb; PMID 20554955]
2. Binding partners, no direction known: MORN4 [HINT, IntAct; PMID 33961781, 25416956]

Intercellular roles and location: intracellular

Target: NYAP2
Identifier: Q9P242
Protein name: Neuronal tyrosine-phosphorylated phosphoinositide-3-kinase adapter 2